JAK2: innate immunity interactions
Curated in InnateDB. Organism: Homo sapiens.

GHR and JAK2 physically associate with IGF1R (physical association). anti bait coimmunoprecipitation, epithelial cell, prostate cancer cell line, PMID 25211187
JAK2 physically associates with IL4R (physical association; IL4R DNA). anti bait coimmunoprecipitation, monocyte, PMID 12223527